Canonical pathway “NF-kB Signaling” for VA vs
Anti-Inflammatory and Chondroprotective Effects of Vanillic Acid and Epimedin C in Human Osteoarthritic Chondrocytes. Reihane Ziadlou, et al. Biomolecules. 2020 Jun;10(6):932. PMC7356262, F7

The canonical pathway “NF-kB Signaling” for VA vs. Ctr treatment group. This canonical pathway has a negative activation z-score (p-value = 4.25 × 10−4, z-score = −0.5, tendency for inhibition). Red fillings = “activated”, green fillings = “inhibited”, purple highlights = passed cut-offs, no highlight = did not pass cut-offs.

Candidate Homo sapiens genes, from OCR of the figure and alias matching: EGF, TGFA, NGF, LTA, CD40, TIRAP, LCK, MYD88, TRADD, FADD, PELI1, UBE2N, UBE2V1, PLCG2, TAB2, TAB3, TAB1, RELB, REL, RELA
Candidate Mus musculus genes, from OCR of the figure and alias matching: Gh, Egf, Tgfa, Ngf, Lta, Cd40, Tirap, Lck, Myd88, Traf6, Tradd, Fadd, ras, Peli1, Rip, Ube2n, Ube2v1, Plcg2, Tab2, Tab3, Tab1, Relb, Rel, Rela
